GNB2-PDCL complex
Homo sapiens, CORUM

Functions: regulation of G protein-coupled receptor signaling pathway
Cell line: HEK 293T cells
Purification: affinity chromatography technology
Reference: PMID 19376773

Subunits (2):
- GNB2 (G protein subunit beta 2): Guanine nucleotide-binding protein G(I)/G(S)/G(T) subunit beta-2
- PDCL (phosducin like): Phosducin-like protein
